Caption: Model of carbon metabolism in the ΔaioS mutant vs WT during AsIII exposure, with mannitol being the initial substrate. Reaction steps were derived from KEGG pathway maps using the most parsimonious routes of metabolite formation, noting that not all enzyme reaction steps are depicted in the model. When multiple intermediates are involved between illustrated metabolites, the number of reactions is shown; i.e., ×3, with the number of intermediates identified shown in parentheses. Green text denotes metabolites increased in abundance; blue text denotes metabolites decreased in abundance. Red dashed vector arrows indicate reactions suggested to be inhibited by AsIII. Transcripts are denoted by AT5A identification number (purple text), with a triangle indication increased expression (←) or decreased expression (↔). Underlined text indicates metabolites or transcripts for which the change in abundance when compared to the WT was the same with or without AsIII.
Paper: Metabolic Responses to Arsenite Exposure Regulated through Histidine Kinases PhoR and AioS in Agrobacterium tumefaciens 5A. Rachel A. Rawle, et al. Microorganisms. 2020 Sep;8(9):1339. PMC7565993, F4
Pathway figure: Carbon metabolism in the ΔaioS mutant vs WT during AsIII exposure, with mannitol being the initial substrate
